Relations of Homo sapiens CKAP2L in Comparative Toxicogenomics Database, through Pathway Commons
Pathway Commons computed the links between genes from records about chemicals. Many just mean that two genes share a chemical or a treatment in the cited papers.

CKAP2L has its state changed by AQP7 [PMID 11972053, 32406909]; AQP9 [PMID 11972053, 19341753, 32406909]; AS3MT [PMID 28537708, 32406909]; CTSL [PMID 23968587, 32406909]; GSTO1 [PMID 16930657, 32406909]; PNP [PMID 12928150, 19248796, 32406909]; SLCO1B1 [PMID 16479312, 32406909].
CKAP2L is affected by 2,2',4,4'-Tetrabromodiphenyl ether [PMID 31173147]; 2,3,7,8-tetrachlorodibenzodioxine [PMID 21570461, 21802500, 22574217, 26377647, 32109520, 33387578]; 2-methylcholine [PMID 21179406]; 2-palmitoylglycerol [PMID 37199045]; CGP 52608 [PMID 28238834]; Dasatinib [PMID 20579391]; FR900359 [PMID 37730182]; N-Nitrosopyrrolidine [PMID 32234424]; Resveratrol [PMID 19167446]; acrylamide [PMID 32763439]; aflatoxin B1 [PMID 20106945]; all-trans-retinoic acid [PMID 23724009, 33167477]; arsenite(3-) [PMID 32406909]; benzo[a]pyrene [PMID 21802500, 22316170, 32234424, 32417428]; benzo[a]pyrene diol epoxide I [PMID 19150397, 20382639]; bis(2-chloroethyl) sulfide [PMID 25102026]; bisphenol A [PMID 25181051, 29275510, 30816183, 36737804]; calcitriol [PMID 21592394]; copper(II) sulfate [PMID 19549813]; coumestrol [PMID 19167446]; cyclosporin A [PMID 20106945, 21632981, 25562108]; diallyl trisulfide [PMID 34995734]; dicrotophos [PMID 28302478]; diethylstilbestrol [PMID 36621641]; dioxygen [PMID 26516004].
CKAP2L is affected by doxorubicin [PMID 30031762]; ketoconazole [PMID 36621641]; lead(0) [PMID 28903495]; leflunomide [PMID 28988120]; lucanthone [PMID 21148553]; methyl methanesulfonate [PMID 23649840]; methylparaben [PMID 31745603]; palbociclib [PMID 22869556]; paracetamol [PMID 22230336, 26690555, 29067470, 33387578]; propanal [PMID 26079696]; silicon dioxide [PMID 23806026]; sodium arsenite [PMID 29301061]; sunitinib [PMID 31533062]; testosterone [PMID 21592394]; urethane [PMID 28818685].
CKAP2L is in a complex with G3BP1; RORA.